COA5: pathway-derived functional interactions
Reactome functional interaction network. Organism: Homo sapiens.

COA5 acts on [catalysis, same complex] COA3.
COA5 acts on [catalysis] CMC1, COA1, COX14, COX17, COX20, COX4I1, COX4I2, COX5A, COX6C, COX7B, COX7C, COX8A, COX8C, MT-CO1, MT-CO2, SMIM20, SURF1, TIMM21, TMEM177.
COA5 is functionally linked, without direction, to [same complex] COQ10A, COQ10B, COX11, COX15, COX16, COX19, SCO1, SCO2.